Causal activity model. Organism: Danio rerio.

1. DNA-binding transcription factor activity, RNA polymerase II-specific, enabled by six7 [author statement supported by traceable reference: PMID 27058886]
   part of: regulation of transcription by RNA polymerase II [PMID 27058886]
   is causally upstream of or within step 2 (compound eye photoreceptor cell differentiation) [mutant phenotype: PMID 27058886]

2. compound eye photoreceptor cell differentiation
   occurs in: green sensitive photoreceptor cell [PMID 27058886]

Gene products: six7

Model: ZDB-PUB-160409-2